Category: Hemolysin III (Hly III)
Organism: Homo sapiens
Source: TCDB, family

Members (5):
- ADIPOR1, ADIPOR2, MMD, MMD2, PAQR8